This schematic illustrates how the exosome-mediated pathological network drives neurological and vascular damage in DPN
Exosome-mediated cell-cell communication: a new perspective on the mechanisms and therapeutic potential of diabetic microvascular complications. Ye-xin Chen, et al. Front Pharmacol. 2026 May 29;17(NA). PMC13259670, F4

This schematic illustrates how the exosome-mediated pathological network drives neurological and vascular damage in DPN. Under metabolic stress, SCs, M1 macrophages, and keratinocytes release exosomes carrying specific miRNA cargos, which propagate injury signals to DRG neurons, vascular ECs, and spinal microglia. In DRG neurons, dysregulated miRNAs target specific genes, impairing axon growth and regeneration. In the vascular system, exosomes exacerbate endothelial dysfunction and vascular damage by upregulating adhesion molecules and other pathways. Meanwhile, exosomal miRNAs amplify inflammatory responses and pain hypersensitivity by transmitting pro-inflammatory signals. Collectively, this diagram provides a mechanistic framework for understanding how exosomal signaling links metabolic dysregulation to DPN progression. SCs, Schwann Cells; AGE, Advanced Glycation End Products; FOXP1, Forkhead Box Protein P1; ICAM-1, Intercellular Adhesion Molecule 1; VCAM-1, Vascular Cell Adhesion Molecule 1; SNAP25, Synaptosomal-Associated Protein 25; NUMB, NUMB Endocytic Adaptor Protein; DNMT3A, DNA methyltransferase-3α; SOCS, Suppressors of Cytokine Signaling; GFAP, Glial Fibrillary Acidic Protein; MCP-1, Monocyte Chemoattractant Protein-1; TRAF6, TNF Receptor-Associated Factor 6

Possible Homo sapiens genes, matched automatically to the figure's text: STAT3, FOXP1, DNMT3A, SNAP25, NUMB, HECTD1, SOCS3, GFAP
